# Avermectin B1b aglycone + dTDP-L-oleandrose <=> Avermectin B1b monosaccharide + dTDP
KEGG reaction R06496

Equation
Avermectin B1b aglycone + dTDP-L-oleandrose <=> Avermectin B1b monosaccharide + dTDP

Compounds
dTDP (C00363, C10H16N2O11P2)
dTDP-L-oleandrose (C11921, C17H28N2O14P2)
Avermectin B1b aglycone (C11963, C33H46O8)
Avermectin B1b monosaccharide (C11965, C40H58O11)

Substrate-product pairs
dTDP / dTDP-L-oleandrose (RC00005)
Avermectin B1b aglycone / Avermectin B1b monosaccharide (RC00049)

Pathways
Biosynthesis of 12-, 14- and 16-membered macrolides (map00522)
Metabolic pathways (map01100)
Biosynthesis of secondary metabolites (map01110)

Modules
Avermectin biosynthesis, 2-methylbutanoyl-CoA/isobutyryl-CoA => 6,8a-Seco-6,8a-deoxy-5-oxoavermectin 1a/1b aglycone => avermectin A1a/B1a/A1b/B1b (M00777)

Enzymes
(EC 2.4.1.-)

Orthologs
dTDP-L-oleandrosyltransferase (aveBI, K14375)

Comment
glycosyl transferase,AveB1
